Experimental Subsystems (part 1 of 2)

ModelSEED model template for Gram-positive bacteria, version 7. Each reaction is followed by the functional roles that bring it into a model.

H2O + PPi => 2 Phosphate + H+ (rxn00001; conditional)
  requires: Inorganic pyrophospatase PpaX OR Manganese-dependent inorganic pyrophosphatase (EC 3.6.1.1) OR Inorganic pyrophosphatase (EC 3.6.1.1) OR Inorganic pyrophosphatase OR Pyrophosphatase PpaX (EC 3.6.1.1)
NADPH + O2 + 2 N-(omega)-Hydroxyarginine => NADP + 5 H+ + 2 Citrulline + 2 NO (rxn00082; conditional)
  requires: Nitric oxide synthase oxygenase (EC 1.-.-.-)
D-glucose-6-phosphate <=> D-fructose-6-phosphate (rxn00558; conditional)
  requires: Glucose-6-phosphate isomerase, archaeal II (EC 5.3.1.9) OR Glucose-6-phosphate isomerase (EC 5.3.1.9) OR Glucose-6-phosphate isomerase, archaeal (EC 5.3.1.9) OR Distant homology with glucose-6-phosphate isomerase, archaeal
ATP + Sedoheptulose7-phosphate => ADP + H+ + Sedoheptulose 1,7-bisphosphate (rxn01343; conditional)
  requires: 6-phosphofructokinase (EC 2.7.1.11)
Succinylbenzoyl-CoA => CoA + 1-4-Dihydroxy-2-naphthoate (rxn02898; conditional)
  requires: Naphthoate synthase (EC 4.1.3.36)
1-4-Dihydroxy-2-naphthoate + Farnesylfarnesylgeraniol => CO2 + PPi + 2-Demethylmenaquinol 8 (rxn08333; conditional)
  requires: 1,4-dihydroxy-2-naphthoate octaprenyltransferase (EC 2.5.1.74) OR 1,4-dihydroxy-2-naphthoate polyprenyltransferase (EC 2.5.1.74)
Fumarate + 2-Demethylmenaquinol 8 <=> Succinate + 2-Demethylmenaquinone 8 (rxn08528; conditional)
  requires: (Succinate dehydrogenase hydrophobic membrane anchor protein AND Succinate dehydrogenase iron-sulfur protein (EC 1.3.99.1) AND Succinate dehydrogenase cytochrome b-556 subunit AND Succinate dehydrogenase cytochrome b558 subunit AND Succinate dehydrogenase flavoprotein subunit (EC 1.3.99.1)) OR (Fumarate reductase subunit C AND Fumarate reductase flavoprotein subunit (EC 1.3.99.1) AND Fumarate reductase subunit D)
4a-Hydroxytetrahydrobiopterin <=> H2O + Dihydrobiopterin (rxn03236; conditional)
  requires: Pterin-4-alpha-carbinolamine dehydratase (EC 4.2.1.96)
NAD + Homoisocitrate <=> NADH + H+ + Oxaloglutarate (rxn03324; conditional)
  requires: Homoisocitrate dehydrogenase (EC 1.1.1.87)
H+ + Oxaloglutarate => CO2 + 2-Oxoadipate (rxn01420; conditional)
  requires: Homoisocitrate dehydrogenase (EC 1.1.1.87)
L-2-Aminoadipate => N2-Acetyl-L-aminoadipate (rxn04656; conditional)
  requires: Lysine biosynthesis protein LysX
ATP + N2-Acetyl-L-aminoadipate => ADP + N2-Acetyl-L-aminoadipyl-delta-phosphate (rxn04657; conditional)
  requires: Acetylaminoadipate kinase (EC 2.7.2.-)
NADPH + H+ + N2-Acetyl-L-aminoadipyl-delta-phosphate => NADP + Phosphate + N2-Acetyl-L-aminoadipate semialdehyde (rxn04658; conditional)
  requires: N-acetyl-gamma-aminoadipyl-phosphate reductase (EC 1.2.1.-)
L-Glutamate + N2-Acetyl-L-aminoadipate semialdehyde <=> 2-Oxoglutarate + N2-Acetyl-L-lysine (rxn04659; conditional)
  requires: N-acetyl-lysine aminotransferase (EC 2.6.1.-)
H2O + N2-Acetyl-L-lysine <=> Acetate + L-Lysine (rxn04660; conditional)
  requires: N-acetyl-lysine deacetylase (EC 3.5.1.-)
L-Lysine [cytosol] + H+ [extracellular] => L-Lysine [extracellular] + H+ [cytosol] (rxn05305; conditional)
  requires: Transporter, LysE family OR Lysine exporter LysO
Isopentenyldiphosphate + Geranylgeranyl diphosphate => PPi + H+ + pendp (rxn05287; conditional)
  requires: Octaprenyl diphosphate synthase (EC 2.5.1.90) OR Solanesyl diphosphate synthase (EC 2.5.1.11) OR Heptaprenyl diphosphate synthase component II (EC 2.5.1.30) OR Heptaprenyl diphosphate synthase component I (EC 2.5.1.30)
Isopentenyldiphosphate + pendp => PPi + H+ + all-trans-Hexaprenyl diphosphate (rxn03892; conditional)
  requires: Octaprenyl diphosphate synthase (EC 2.5.1.90) OR Solanesyl diphosphate synthase (EC 2.5.1.11) OR (Heptaprenyl diphosphate synthase component I (EC 2.5.1.30) AND Heptaprenyl diphosphate synthase component II (EC 2.5.1.30))
Isopentenyldiphosphate + all-trans-Hexaprenyl diphosphate => PPi + H+ + all-trans-Heptaprenyl diphosphate (rxn03891; conditional)
  requires: Octaprenyl diphosphate synthase (EC 2.5.1.90) OR Solanesyl diphosphate synthase (EC 2.5.1.11) OR (Heptaprenyl diphosphate synthase component I (EC 2.5.1.30) AND Heptaprenyl diphosphate synthase component II (EC 2.5.1.30))
NADH + H+ + 2-C-methyl-D-erythritol2-4-cyclodiphosphate => H2O + NAD + 1-Hydroxy-2-methyl-2-butenyl 4-diphosphate (rxn05293; conditional)
  requires: 1-hydroxy-2-methyl-2-(E)-butenyl 4-diphosphate synthase (EC 1.17.7.1)
2-Methylbutyryl-CoA + ACP <=> CoA + H+ + 2-methylbutyryl-ACP (rxn05358; conditional)
Malonyl-acyl-carrierprotein- + 2-methylbutyryl-ACP => CO2 + ACP + 4-methyl-3-oxo-hexanoyl-ACP (rxn05359; conditional)
NADPH + H+ + 4-methyl-3-oxo-hexanoyl-ACP <=> NADP + 4-methyl-3-hydroxy-hexanoyl-ACP (rxn05360; conditional)
  requires: 3-oxoacyl-[acyl-carrier protein] reductase (EC 1.1.1.100)
Malonyl-acyl-carrierprotein- + 4-methyl-hexanoyl-ACP => CO2 + ACP + 6-methyl-3-oxo-octanoyl-ACP (rxn05363; conditional)
NADPH + H+ + 6-methyl-3-oxo-octanoyl-ACP <=> NADP + 6-methyl-3-hydroxy-octanoyl-ACP (rxn05364; conditional)
  requires: 3-oxoacyl-[acyl-carrier protein] reductase (EC 1.1.1.100)
Malonyl-acyl-carrierprotein- + 6-methyl-octanoyl-ACP => CO2 + ACP + 8-methyl-3-oxo-decanoyl-ACP (rxn05367; conditional)
NADPH + H+ + 8-methyl-3-oxo-decanoyl-ACP <=> NADP + 8-methyl-3-hydroxy-decanoyl-ACP (rxn05368; conditional)
  requires: 3-oxoacyl-[acyl-carrier protein] reductase (EC 1.1.1.100)
Malonyl-acyl-carrierprotein- + 8-methyl-decanoyl-ACP => CO2 + ACP + 10-methyl-3-oxo-dodecanoyl-ACP (rxn05371; conditional)
NADPH + H+ + 10-methyl-3-oxo-dodecanoyl-ACP <=> NADP + 10-methyl-3-hydroxy-dodecanoyl-ACP (rxn05372; conditional)
  requires: 3-oxoacyl-[acyl-carrier protein] reductase (EC 1.1.1.100)
Malonyl-acyl-carrierprotein- + 10-methyl-dodecanoyl-ACP => CO2 + ACP + 12-methyl-3-oxo-tetra-decanoyl-ACP (rxn05375; conditional)
NADPH + H+ + 12-methyl-3-oxo-tetra-decanoyl-ACP <=> NADP + 12-methyl-3-hydroxy-tetra-decanoyl-ACP (rxn05376; conditional)
  requires: 3-oxoacyl-[acyl-carrier protein] reductase (EC 1.1.1.100)
Malonyl-acyl-carrierprotein- + 12-methyl-tetra-decanoyl-ACP => CO2 + ACP + 14-methyl-3-oxo-hexa-decanoyl-ACP (rxn05379; conditional)
NADPH + H+ + 14-methyl-3-oxo-hexa-decanoyl-ACP <=> NADP + 14-methyl-3-hydroxy-hexa-decanoyl-ACP (rxn05380; conditional)
  requires: 3-oxoacyl-[acyl-carrier protein] reductase (EC 1.1.1.100)
Isovaleryl-CoA + ACP <=> CoA + H+ + isovaleryl-ACP (rxn05383; conditional)
Malonyl-acyl-carrierprotein- + isovaleryl-ACP => CO2 + ACP + 5-methyl-3-oxo-hexanoyl-ACP (rxn05384; conditional)
NADPH + H+ + 5-methyl-3-oxo-hexanoyl-ACP <=> NADP + 5-methyl-3-hydroxy-hexanoyl-ACP (rxn05385; conditional)
  requires: 3-oxoacyl-[acyl-carrier protein] reductase (EC 1.1.1.100)
Malonyl-acyl-carrierprotein- + 5-methyl-hexanoyl-ACP => CO2 + ACP + 7-methyl-3-oxo-octanoyl-ACP (rxn05388; conditional)
NADPH + H+ + 7-methyl-3-oxo-octanoyl-ACP <=> NADP + 7-methyl-3-hydroxy-octanoyl-ACP (rxn05389; conditional)
  requires: 3-oxoacyl-[acyl-carrier protein] reductase (EC 1.1.1.100)
Malonyl-acyl-carrierprotein- + 7-methyl-octanoyl-ACP => CO2 + ACP + 9-methyl-3-oxo-decanoyl-ACP (rxn05392; conditional)
NADPH + H+ + 9-methyl-3-oxo-decanoyl-ACP <=> NADP + 9-methyl-3-hydroxy-decanoyl-ACP (rxn05393; conditional)
  requires: 3-oxoacyl-[acyl-carrier protein] reductase (EC 1.1.1.100)
Malonyl-acyl-carrierprotein- + 9-methyl-decanoyl-ACP => CO2 + ACP + 11-methyl-3-oxo-dodecanoyl-ACP (rxn05396; conditional)
NADPH + H+ + 11-methyl-3-oxo-dodecanoyl-ACP <=> NADP + 11-methyl-3-hydroxy-dodecanoyl-ACP (rxn05397; conditional)
  requires: 3-oxoacyl-[acyl-carrier protein] reductase (EC 1.1.1.100)
Malonyl-acyl-carrierprotein- + 11-methyl-dodecanoyl-ACP => CO2 + ACP + 13-methyl-3-oxo-tetra-decanoyl-ACP (rxn05400; conditional)
NADPH + H+ + 13-methyl-3-oxo-tetra-decanoyl-ACP <=> NADP + 13-methyl-3-hydroxy-tetra-decanoyl-ACP (rxn05401; conditional)
  requires: 3-oxoacyl-[acyl-carrier protein] reductase (EC 1.1.1.100)
Malonyl-acyl-carrierprotein- + 13-methyl-tetra-decanoyl-ACP => CO2 + ACP + 15-methyl-3-oxo-hexa-decanoyl-ACP (rxn05404; conditional)
NADPH + H+ + 15-methyl-3-oxo-hexa-decanoyl-ACP <=> NADP + 15-methyl-3-hydroxy-hexa-decanoyl-ACP (rxn05405; conditional)
  requires: 3-oxoacyl-[acyl-carrier protein] reductase (EC 1.1.1.100)
Isobutyryl-CoA + ACP <=> CoA + H+ + isobutyryl-ACP (rxn05408; conditional)
Malonyl-acyl-carrierprotein- + isobutyryl-ACP => CO2 + ACP + 4-methyl-3-oxo-pentanoyl-ACP (rxn05409; conditional)
NADPH + H+ + 4-methyl-3-oxo-pentanoyl-ACP <=> NADP + 4-methyl-3-hydroxy-pentanoyl-ACP (rxn05410; conditional)
  requires: 3-oxoacyl-[acyl-carrier protein] reductase (EC 1.1.1.100)
Malonyl-acyl-carrierprotein- + 4-methyl-pentanoyl-ACP => CO2 + ACP + 6-methyl-3-oxo-heptanoyl-ACP (rxn05413; conditional)
NADPH + H+ + 6-methyl-3-oxo-heptanoyl-ACP <=> NADP + 6-methyl-3-hydroxy-heptanoyl-ACP (rxn05414; conditional)
  requires: 3-oxoacyl-[acyl-carrier protein] reductase (EC 1.1.1.100)
Malonyl-acyl-carrierprotein- + 6-methyl-heptanoyl-ACP => CO2 + ACP + 8-methyl-3-oxo-nonanoyl-ACP (rxn05417; conditional)
NADPH + H+ + 8-methyl-3-oxo-nonanoyl-ACP <=> NADP + 8-methyl-3-hydroxy-nonanoyl-ACP (rxn05418; conditional)
  requires: 3-oxoacyl-[acyl-carrier protein] reductase (EC 1.1.1.100)
Malonyl-acyl-carrierprotein- + 8-methyl-nonanoyl-ACP => CO2 + ACP + 10-methyl-3-oxo-undecanoyl-ACP (rxn05421; conditional)
NADPH + H+ + 10-methyl-3-oxo-undecanoyl-ACP <=> NADP + 10-methyl-3-hydroxy-undecanoyl-ACP (rxn05422; conditional)
  requires: 3-oxoacyl-[acyl-carrier protein] reductase (EC 1.1.1.100)
Malonyl-acyl-carrierprotein- + 10-methyl-undecanoyl-ACP => CO2 + ACP + 12-methyl-3-oxo-tridecanoyl-ACP (rxn05425; conditional)
NADPH + H+ + 12-methyl-3-oxo-tridecanoyl-ACP <=> NADP + 12-methyl-3-hydroxy-tridecanoyl-ACP (rxn05426; conditional)
  requires: 3-oxoacyl-[acyl-carrier protein] reductase (EC 1.1.1.100)
Malonyl-acyl-carrierprotein- + 12-methyl-tridecanoyl-ACP => CO2 + ACP + 14-methyl-3-oxo-pentadecanoyl-ACP (rxn05429; conditional)
NADPH + H+ + 14-methyl-3-oxo-pentadecanoyl-ACP <=> NADP + 14-methyl-3-hydroxy-pentadecanoyl-ACP (rxn05430; conditional)
  requires: 3-oxoacyl-[acyl-carrier protein] reductase (EC 1.1.1.100)
CoA + 2 H+ + 12-methyl-tetra-decanoyl-ACP <=> fa4coa + ACP (rxn05451; conditional)
fa4coa + 1-anteisopentadecanoyl-sn-glycerol 3-phosphate => CoA + H+ + 1,2-dianteisopentadecanoyl-sn-glycerol 3-phosphate (rxn10218; conditional)
  requires: 1-acyl-sn-glycerol-3-phosphate acyltransferase (EC 2.3.1.51)
CTP + 1,2-dianteisopentadecanoyl-sn-glycerol 3-phosphate => PPi + H+ + CDP-1,2-dianteisopentadecanoylglycerol (rxn10224; conditional)
  requires: Phosphatidate cytidylyltransferase (EC 2.7.7.41)
L-Serine + CDP-1,2-dianteisopentadecanoylglycerol => CMP + 2 H+ + Dianteisopentadecanoylphosphatidylserine (rxn10230; conditional)
  requires: CDP-diacylglycerol--serine O-phosphatidyltransferase (EC 2.7.8.8)
CoA + 2 H+ + 14-methyl-hexa-decanoyl-ACP <=> fa12coa + ACP (rxn05452; conditional)
fa12coa + 1-anteisoheptadecanoyl-sn-glycerol 3-phosphate => CoA + H+ + 1,2-dianteisoheptadecanoyl-sn-glycerol 3-phosphate (rxn10215; conditional)
  requires: 1-acyl-sn-glycerol-3-phosphate acyltransferase (EC 2.3.1.51)
CTP + 1,2-dianteisoheptadecanoyl-sn-glycerol 3-phosphate => PPi + H+ + CDP-1,2-dianteisoheptadecanoylglycerol (rxn10221; conditional)
  requires: Phosphatidate cytidylyltransferase (EC 2.7.7.41)
L-Serine + CDP-1,2-dianteisoheptadecanoylglycerol => CMP + 2 H+ + Dianteisoheptadecanoylphosphatidylserine (rxn10227; conditional)
  requires: CDP-diacylglycerol--serine O-phosphatidyltransferase (EC 2.7.8.8)
CoA + 2 H+ + 13-methyl-tetra-decanoyl-ACP <=> fa3coa + ACP (rxn05453; conditional)
fa3coa + 1-isopentadecanoyl-sn-glycerol 3-phosphate => CoA + H+ + 1,2-diisopentadecanoyl-sn-glycerol 3-phosphate (rxn10217; conditional)
  requires: 1-acyl-sn-glycerol-3-phosphate acyltransferase (EC 2.3.1.51)
CTP + 1,2-diisopentadecanoyl-sn-glycerol 3-phosphate => PPi + H+ + CDP-1,2-diisopentadecanoylglycerol (rxn10223; conditional)
  requires: Phosphatidate cytidylyltransferase (EC 2.7.7.41)
L-Serine + CDP-1,2-diisopentadecanoylglycerol => CMP + 2 H+ + Diisopentadecanoylphosphatidylserine (rxn10229; conditional)
  requires: CDP-diacylglycerol--serine O-phosphatidyltransferase (EC 2.7.8.8)
CoA + 2 H+ + 15-methyl-hexa-decanoyl-ACP <=> fa11coa + ACP (rxn05454; conditional)
fa11coa + 1-isoheptadecanoyl-sn-glycerol 3-phosphate => CoA + H+ + 1,2-diisoheptadecanoyl-sn-glycerol 3-phosphate (rxn10214; conditional)
  requires: 1-acyl-sn-glycerol-3-phosphate acyltransferase (EC 2.3.1.51)
CTP + 1,2-diisoheptadecanoyl-sn-glycerol 3-phosphate => PPi + H+ + CDP-1,2-diisoheptadecanoylglycerol (rxn10220; conditional)
  requires: Phosphatidate cytidylyltransferase (EC 2.7.7.41)
L-Serine + CDP-1,2-diisoheptadecanoylglycerol => CMP + 2 H+ + Diisoheptadecanoylphosphatidylserine (rxn10226; conditional)
  requires: CDP-diacylglycerol--serine O-phosphatidyltransferase (EC 2.7.8.8)
CoA + 2 H+ + 12-methyl-tridecanoyl-ACP <=> fa1coa + ACP (rxn05455; conditional)
fa1coa + 1-isotetradecanoyl-sn-glycerol 3-phosphate => CoA + H+ + 1,2-diisotetradecanoyl-sn-glycerol 3-phosphate (rxn10216; conditional)
  requires: 1-acyl-sn-glycerol-3-phosphate acyltransferase (EC 2.3.1.51)
CTP + 1,2-diisotetradecanoyl-sn-glycerol 3-phosphate => PPi + H+ + CDP-1,2-diisotetradecanoylglycerol (rxn10222; conditional)
  requires: Phosphatidate cytidylyltransferase (EC 2.7.7.41)
L-Serine + CDP-1,2-diisotetradecanoylglycerol => CMP + 2 H+ + Diisotetradecanoylphosphatidylserine (rxn10228; conditional)
  requires: CDP-diacylglycerol--serine O-phosphatidyltransferase (EC 2.7.8.8)
CoA + 2 H+ + 14-methyl-pentadecanoyl-ACP <=> fa6coa + ACP (rxn05456; conditional)
fa6coa + 1-isohexadecanoyl-sn-glycerol 3-phosphate => CoA + H+ + 1,2-diisohexadecanoyl-sn-glycerol 3-phosphate (rxn10219; conditional)
  requires: 1-acyl-sn-glycerol-3-phosphate acyltransferase (EC 2.3.1.51)
CTP + 1,2-diisohexadecanoyl-sn-glycerol 3-phosphate => PPi + H+ + CDP-1,2-diisohexadecanoylglycerol (rxn10225; conditional)
  requires: Phosphatidate cytidylyltransferase (EC 2.7.7.41)
L-Serine + CDP-1,2-diisohexadecanoylglycerol => CMP + 2 H+ + Diisohexadecanoylphosphatidylserine (rxn10231; conditional)
  requires: CDP-diacylglycerol--serine O-phosphatidyltransferase (EC 2.7.8.8)
CoA + Myristoyl-ACP <=> Myristoyl-CoA + ACP (rxn05457; conditional)
  requires: Malonyl CoA-acyl carrier protein transacylase (EC 2.3.1.39)
H+ + Myristoyl-CoA + 1-tetradecanoyl-sn-glycerol 3-phosphate => CoA + 1,2-ditetradecanoyl-sn-glycerol 3-phosphate (rxn10212; conditional)
  requires: 1-acyl-sn-glycerol-3-phosphate acyltransferase (EC 2.3.1.51)
CTP + 1,2-ditetradecanoyl-sn-glycerol 3-phosphate => PPi + H+ + CDP-1,2-ditetradecanoylglycerol (rxn08307; conditional)
  requires: Phosphatidate cytidylyltransferase (EC 2.7.7.41)
Glycerol-3-phosphate + CDP-1,2-ditetradecanoylglycerol <=> CMP + Phosphatidylglycerophosphate ditetradecanoyl (rxn09109; conditional)
  requires: CDP-diacylglycerol--glycerol-3-phosphate 3-phosphatidyltransferase (EC 2.7.8.5)
CoA + H+ + Octodecanoyl-ACP <=> strcoa + ACP (rxn05459; conditional)
  requires: Acyl-ACP thioesterase
H+ + strcoa + 1-octadecanoyl-sn-glycerol 3-phosphate => CoA + 1,2-dioctadecanoyl-sn-glycerol 3-phosphate (rxn10213; conditional)
  requires: 1-acyl-sn-glycerol-3-phosphate acyltransferase (EC 2.3.1.51)
CTP + 1,2-dioctadecanoyl-sn-glycerol 3-phosphate => PPi + H+ + CDP-1,2-dioctadecanoylglycerol (rxn08311; conditional)
  requires: Phosphatidate cytidylyltransferase (EC 2.7.7.41)
Glycerol-3-phosphate + CDP-1,2-dioctadecanoylglycerol <=> CMP + Phosphatidylglycerophosphate dioctadecanoyl (rxn09113; conditional)
  requires: CDP-diacylglycerol--glycerol-3-phosphate 3-phosphatidyltransferase (EC 2.7.8.5)
hexadecanoyl-acp + Malonyl-acyl-carrierprotein- => CO2 + ACP + 3-Oxooctodecanoyl-ACP (rxn05460; conditional)
  requires: 3-oxoacyl-[acyl-carrier-protein] synthase, KASI (EC 2.3.1.41) OR 3-oxoacyl-[acyl-carrier-protein] synthase of FASI (EC 2.3.1.41) OR 3-oxoacyl-[acyl-carrier-protein] synthase II (EC 2.3.1.41) OR 3-oxoacyl-[acyl-carrier-protein] synthase, KASII (EC 2.3.1.179) OR 3-oxoacyl-(acyl carrier protein) synthase (EC 2.3.1.41) OR 3-oxoacyl-[ACP] synthase (EC 2.3.1.41) FabV like OR 3-oxoacyl-[ACP] synthase
NADPH + H+ + 3-Oxooctodecanoyl-ACP <=> NADP + 3-Hydroxyoctodecanoyl-ACP (rxn05461; conditional)
  requires: 3-oxoacyl-[acyl-carrier protein] reductase (EC 1.1.1.100) OR 3-oxoacyl-[acyl-carrier protein] reductase (EC 1.1.1.100), FadG OR 3-oxoacyl-[ACP] reductase (EC 1.1.1.100) OR 3-oxoacyl-[acyl-carrier-protein] reductase of FASI (EC 1.1.1.100) OR 3-oxoacyl reductase (EC 1.1.1.100) OR 3-oxoacyl-[acyl-carrier protein] reductase (EC 1.1.1.100) homolog OR 3-oxoacyl-[acyl-carrier protein] reductase paralog (EC 1.1.1.100) OR 3-oxoacyl-[acyl-carrier protein] reductase paralog (EC 1.1.1.100) in cluster with unspecified monosaccharide transporter
Phosphoenolpyruvate [cytosol] + D-Mannitol [extracellular] <=> Pyruvate [cytosol] + D-glucitol 6-phosphate [cytosol] (rxn05617; conditional)
  requires: PTS system, mannitol-specific IIA component (EC 2.7.1.69) AND Phosphocarrier protein of PTS system AND PTS system, mannitol-specific IIB component (EC 2.7.1.69) AND PTS system, mannitol-specific IIC component (EC 2.7.1.69) AND Phosphoenolpyruvate-protein phosphotransferase of PTS system (EC 2.7.3.9) AND PTS system, mannitol-specific IIB component (EC 2.7.1.197) AND PTS system, mannitol-specific cryptic IIB component (EC 2.7.1.69) AND PTS system, mannitol-specific IIC component AND PTS system, mannitol/fructose-specific IIA component (EC 2.7.1.69) AND PTS system, mannitol-specific cryptic IIA component (EC 2.7.1.197) AND PTS system, mannitol-specific IIA component AND PTS system, mannitol/fructose-specific enzyme II, B component AND PTS system, mannitol-specific IIABC component (EIIABC-Mtl) (Mannitol- permease IIABC component) (Phosphotransferase enzyme II, ABC component) (EC 2.7.1.69) AND PTS system, mannitol-specific cryptic IIA component (EC 2.7.1.69) AND PTS system, mannitol-specific IIA component (EC 2.7.1.197) AND PTS system, mannitol-specific cryptic IIC component (EC 2.7.1.69)
Pyruvate + L-Aspartate4-semialdehyde => 2 H2O + H+ + Dihydrodipicolinate (rxn01644; conditional)
  requires: 4-hydroxy-tetrahydrodipicolinate synthase (EC 4.3.3.7)
H+ + Dodecanoyl-ACP + 1-dodecanoyl-sn-glycerol 3-phosphate => ACP + 1,2-didodecanoyl-sn-glycerol 3-phosphate (rxn08083; conditional)
  requires: 1-acyl-sn-glycerol-3-phosphate acyltransferase (EC 2.3.1.51)
CTP + 1,2-didodecanoyl-sn-glycerol 3-phosphate => PPi + H+ + CDP-1,2-didodecanoylglycerol (rxn08306; conditional)
  requires: Phosphatidate cytidylyltransferase (EC 2.7.7.41)
Glycerol-3-phosphate + CDP-1,2-didodecanoylglycerol <=> CMP + Phosphatidylglycerophosphate didodecanoyl (rxn09108; conditional)
  requires: CDP-diacylglycerol--glycerol-3-phosphate 3-phosphatidyltransferase (EC 2.7.8.5)
H+ + Myristoyl-ACP + 1-tetradecanoyl-sn-glycerol 3-phosphate => ACP + 1,2-ditetradecanoyl-sn-glycerol 3-phosphate (rxn08084; conditional)
  requires: 1-acyl-sn-glycerol-3-phosphate acyltransferase (EC 2.3.1.51) OR Acyl-CoA:1-acyl-sn-glycerol-3-phosphate acyltransferase (EC 2.3.1.51)
H+ + Tetradecenoyl-ACP + 1-tetradec-7-enoyl-sn-glycerol 3-phosphate => ACP + 1,2-ditetradec-7-enoyl-sn-glycerol 3-phosphate (rxn08085; conditional)
  requires: 1-acyl-sn-glycerol-3-phosphate acyltransferase (EC 2.3.1.51)
CTP + 1,2-ditetradec-7-enoyl-sn-glycerol 3-phosphate => PPi + H+ + CDP-1,2-ditetradec-7-enoylglycerol (rxn08308; conditional)
  requires: Phosphatidate cytidylyltransferase (EC 2.7.7.41)
Glycerol-3-phosphate + CDP-1,2-ditetradec-7-enoylglycerol <=> CMP + Phosphatidylglycerophosphate ditetradec-7-enoyl (rxn09110; conditional)
  requires: CDP-diacylglycerol--glycerol-3-phosphate 3-phosphatidyltransferase (EC 2.7.8.5)
H+ + Palmitoyl-ACP + 1-hexadecanoyl-sn-glycerol 3-phosphate => ACP + 1,2-dihexadecanoyl-sn-glycerol 3-phosphate (rxn08086; conditional)
  requires: 1-acyl-sn-glycerol-3-phosphate acyltransferase (EC 2.3.1.51)
CTP + 1,2-dihexadecanoyl-sn-glycerol 3-phosphate => PPi + H+ + CDP-1,2-dihexadecanoylglycerol (rxn08309; conditional)
  requires: Phosphatidate cytidylyltransferase (EC 2.7.7.41)
Glycerol-3-phosphate + CDP-1,2-dihexadecanoylglycerol <=> CMP + Phosphatidylglycerophosphate dihexadecanoyl (rxn09111; conditional)
  requires: CDP-diacylglycerol--glycerol-3-phosphate 3-phosphatidyltransferase (EC 2.7.8.5)
H+ + Hexadecenoyl-ACP + 1-hexadec-9-enoyl-sn-glycerol 3-phosphate => ACP + 1,2-dihexadec-9-enoyl-sn-glycerol 3-phosphate (rxn08087; conditional)
  requires: 1-acyl-sn-glycerol-3-phosphate acyltransferase (EC 2.3.1.51)
CTP + 1,2-dihexadec-9-enoyl-sn-glycerol 3-phosphate => PPi + H+ + CDP-1,2-dihexadec-9-enoylglycerol (rxn08310; conditional)
  requires: Phosphatidate cytidylyltransferase (EC 2.7.7.41)
Glycerol-3-phosphate + CDP-1,2-dihexadec-9-enoylglycerol <=> CMP + Phosphatidylglycerophosphate dihexadec-9-enoyl (rxn09112; conditional)
  requires: CDP-diacylglycerol--glycerol-3-phosphate 3-phosphatidyltransferase (EC 2.7.8.5)
2 H+ + Octadecanoyl-ACP + 1-octadecanoyl-sn-glycerol 3-phosphate => ACP + 1,2-dioctadecanoyl-sn-glycerol 3-phosphate (rxn08088; conditional)
  requires: 1-acyl-sn-glycerol-3-phosphate acyltransferase (EC 2.3.1.51)
H+ + Octadecenoyl-ACP + 1-octadec-11-enoyl-sn-glycerol 3-phosphate => ACP + 1,2-dioctadec-11-enoyl-sn-glycerol 3-phosphate (rxn08089; conditional)
  requires: 1-acyl-sn-glycerol-3-phosphate acyltransferase (EC 2.3.1.51) OR Acyl-CoA:1-acyl-sn-glycerol-3-phosphate acyltransferase (EC 2.3.1.51)
CTP + 1,2-dioctadec-11-enoyl-sn-glycerol 3-phosphate => PPi + H+ + CDP-1,2-dioctadec-11-enoylglycerol (rxn08312; conditional)
  requires: Phosphatidate cytidylyltransferase (EC 2.7.7.41)
Glycerol-3-phosphate + CDP-1,2-dioctadec-11-enoylglycerol <=> CMP + Phosphatidylglycerophosphate dioctadec-11-enoyl (rxn09114; conditional)
  requires: CDP-diacylglycerol--glycerol-3-phosphate 3-phosphatidyltransferase (EC 2.7.8.5)
ADP-L-glycero-D-manno-heptose + heptosyl-kdo2-lipidA <=> ADP + heptosyl-heptosyl-kdo2-lipidA (rxn08711; conditional)
  requires: ADP-heptose--lipooligosaccharide heptosyltransferase II (EC 2.4.1.-) OR ADP-heptose--lipooligosaccharide heptosyltransferase II
L-Lactate + Ubiquinone-8 => Pyruvate + Ubiquinol-8 (rxn08792; conditional)
  requires: L-lactate dehydrogenase (EC 1.1.1.27) OR L-lactate dehydrogenase
H2O + Cystathionine => NH3 + Pyruvate + Homocysteine (rxn00950; conditional)
  requires: Cystathionine beta-lyase (EC 4.4.1.8) OR Cystathionine beta-lyase, type II (EC 4.4.1.8)
L-Lactate + Menaquinone 8 => Pyruvate + Menaquinol 8 (rxn08793; conditional)
  requires: L-lactate dehydrogenase (EC 1.1.1.27) OR L-lactate dehydrogenase
Fumarate + Menaquinol 8 <=> Succinate + Menaquinone 8 (rxn08527; conditional)
  requires: (Succinate dehydrogenase hydrophobic membrane anchor protein AND Succinate dehydrogenase iron-sulfur protein (EC 1.3.99.1) AND Succinate dehydrogenase cytochrome b-556 subunit AND Succinate dehydrogenase cytochrome b558 subunit AND Succinate dehydrogenase flavoprotein subunit (EC 1.3.99.1)) OR (Fumarate reductase subunit C AND Fumarate reductase flavoprotein subunit (EC 1.3.99.1) AND Fumarate reductase subunit D)
Succinate + Ubiquinone-8 => Fumarate + Ubiquinol-8 (rxn09272; conditional)
  requires: (Succinate dehydrogenase cytochrome b-556 subunit AND Succinate dehydrogenase hydrophobic membrane anchor protein AND Succinate dehydrogenase cytochrome b558 subunit AND Succinate dehydrogenase cytochrome b subunit AND Succinate dehydrogenase iron-sulfur protein (EC 1.3.99.1) AND Succinate dehydrogenase iron-sulfur protein (EC 1.3.5.1) AND Succinate dehydrogenase flavoprotein subunit (EC 1.3.5.1) AND Succinate dehydrogenase flavoprotein subunit (EC 1.3.99.1)) OR (Fumarate reductase flavoprotein subunit (EC 1.3.99.1) AND Fumarate reductase subunit D AND Fumarate reductase subunit C AND Fumarate reductase iron-sulfur protein (EC 1.3.5.4) AND Fumarate reductase flavoprotein subunit (EC 1.3.5.4)) OR Putative succinate dehydrogenase subunit OR succinate dehydrogenase, membrane subunit, putative
Acetyl-CoA + dTDP-4-amino-4,6-dideoxy-D-glucose => CoA + H+ + dTDP-4-acetamido-4,6-dideoxy-D-galactose (rxn09289; conditional)
  requires: Lipopolysaccharide biosynthesis protein RffC
H2O2 + trdrd => 2 H2O + trdox (rxn09296; conditional)
  requires: Peroxiredoxin, Bcp-type (EC 1.11.1.15) OR Thiol peroxidase, Bcp-type (EC 1.11.1.15)
H+ + dATP + GMP <=> GDP + dADP (rxn09562; conditional)
  requires: Guanylate kinase (EC 2.7.4.8)
2 H2O + Arabinan => 3 L-Arabinose (rxn09988; conditional)
  requires: Alpha-N-arabinofuranosidase (EC 3.2.1.55) OR Alpha-N-arabinofuranosidase 2 (EC 3.2.1.55)
H2O [cytosol] + ATP [cytosol] + L-Arabinose [extracellular] => ADP [cytosol] + Phosphate [cytosol] + H+ [cytosol] + L-Arabinose [cytosol] (rxn05173; conditional)
  requires: Multiple sugar ABC transporter, substrate-binding protein AND Multiple sugar ABC transporter, membrane-spanning permease protein MsmG AND Multiple sugar ABC transporter, membrane-spanning permease protein MsmF AND L-arabinose transport ATP-binding protein AraG (TC 3.A.1.2.2) AND Alpha-arabinosides ABC transport system, permease protein AraN AND Alpha-arabinosides ABC transport system, permease protein 1 AND L-arabinose ABC transporter, permease protein AraH AND L-arabinose ABC transporter, ATP-binding protein AraG AND Alpha-arabinosides ABC transport system, permease protein 2 AND L-arabinose-binding periplasmic protein precursor AraF (TC 3.A.1.2.2) AND L-arabinose ABC transporter, substrate-binding protein AraF AND Multiple sugar ABC transporter, ATP-binding protein AND L-arabinose transport system permease protein (TC 3.A.1.2.2)
H+ [extracellular] + L-Arabinose [extracellular] <=> H+ [cytosol] + L-Arabinose [cytosol] (rxn05500; conditional)
  requires: Arabinose-proton symporter OR low-affinity L-arabinose transport system proton symport protein
0.5 O2 + Phosphate + H+ + Glycolaldehyde + Toxopyrimidine => H2O + AIR (rxn09997; conditional)
AMP + Triphosphate <=> ADP + PPi (rxn10052; conditional)
  requires: Adenylate kinase (EC 2.7.4.3)
NAD + TTP => NADP + H+ + dTDP (rxn10060; conditional)
  requires: NAD kinase (EC 2.7.1.23)
FADH2 + Ubiquinone-8 => FAD + H+ + Ubiquinol-8 (rxn10126; conditional)
  requires: Succinate dehydrogenase hydrophobic membrane anchor protein AND Succinate dehydrogenase iron-sulfur protein (EC 1.3.99.1) AND Succinate dehydrogenase cytochrome b-556 subunit AND Succinate dehydrogenase cytochrome b558 subunit AND Succinate dehydrogenase flavoprotein subunit (EC 1.3.99.1)
Prenol-45n teichoic acid-glucose substituted + Peptidoglycan polymer (n-1 subunits) <=> H+ + Undecaprenylphosphate + glycerol teichoic acid (n=45), linked, glucose substituted (rxn10195; conditional)
  requires: Teichoic acid export ATP-binding protein TagH (EC 3.6.3.40) AND Teichoic acid translocation permease protein TagG
UDP-N-acetylglucosamine + Undecaprenylphosphate <=> UMP + Undecaprenyl diphospho N-acetyl-glucosamine (rxn08040; conditional)
  requires: Undecaprenyl-phosphate N-acetylglucosaminyl 1-phosphate transferase (EC 2.7.8.-) OR Undecaprenyl-phosphate alpha-N-acetylglucosaminyl 1-phosphate transferase (EC 2.7.8.33) OR Decaprenyl-phosphate N-acetylglucosaminephosphotransferase (EC 2.7.8.35)
UDP-N-acetyl-D-mannosamine + Undecaprenyl diphospho N-acetyl-glucosamine <=> UDP + N-Acetyl-beta-D-mannosaminyl-1,4-N-acetyl-D- glucosaminyldiphosphoundecaprenol (rxn03852; conditional)
  requires: N-acetylmannosaminyltransferase (EC 2.4.1.187)
45 CDPglycerol + N-Acetyl-beta-D-mannosaminyl-1,4-N-acetyl-D- glucosaminyldiphosphoundecaprenol <=> 45 CMP + 45 H+ + Prenol-45n teichoic acid (rxn10192; conditional)
  requires: CDP-glycerol:poly(glycerophosphate) glycerophosphotransferase (EC 2.7.8.12) AND CDP-glycerol: N-acetyl-beta-D-mannosaminyl-1,4-N-acetyl-D-glucosaminyldiphosphoundecaprenyl glycerophosphotransferase
Prenol-45n teichoic acid + Peptidoglycan polymer (n-1 subunits) <=> H+ + Undecaprenylphosphate + glycerol teichoic acid (n=45), linked, unsubstituted (rxn10194; conditional)
  requires: Teichoic acid export ATP-binding protein TagH (EC 3.6.3.40) AND Teichoic acid translocation permease protein TagG
Prenol-45n teichoic acid-alanine substituted + Peptidoglycan polymer (n-1 subunits) <=> H+ + Undecaprenylphosphate + glycerol teichoic acid (n=45), linked, D-ala substituted (rxn10196; conditional)
  requires: Teichoic acid export ATP-binding protein TagH (EC 3.6.3.40) AND Teichoic acid translocation permease protein TagG
Palmitoyl-CoA + 1-hexadecanoyl-sn-glycerol 3-phosphate => CoA + 1,2-dihexadecanoyl-sn-glycerol 3-phosphate (rxn10211; conditional)
  requires: 1-acyl-sn-glycerol-3-phosphate acyltransferase (EC 2.3.1.51)